Viridiplantae: enzymatic reactions outside pathways, EC 1.5

Source: PlantCyc

Reactions:
- N6-dimethylallyladenine + an oxidized electron carrier + H2O => 3-methylbut-2-enal + a reduced two electron carrier + adenine (EC 1.5.99.12; 1.5.99.12-RXN)
   enzyme: cytokinin dehydrogenase [Zea mays], encoded by Zm00001d011890; evidence: PMID 15475375. Note: The gene has been purified and activity determined, both as an oxidase and a dehydrogenase, using isopentenyl adenine as substrate for the recominant protein secreted by the yeast host.
   enzyme: cytokinin dehydrogenase [Zea mays], encoded by Zm00001d032046; evidence: PMID 19436049. Note: In contrast to other cytokinin dehydrogeases/oxidases, CKO1/CKX1 and CKO3/CKX3, this protein is not secreted. Substrate preference: cis-zeatin, trans-zeatin, isopentenyladenine 9-glucoside > isopentenyladenine > isopentenyladenine riboside, trans-zeatin riboside > cis-zeatin riboside
- L-saccharopine + H2O + NAD+ => 2-oxoglutarate + L-lysine + NADH + H+ (EC 1.5.1.7; 1.5.1.7-RXN)
   enzyme: lysine-ketoglutarate reductase [Arabidopsis thaliana], encoded by AT4G33150
- dioxygen + H2O + N1-acetylspermine => 3-aminopropanal + N1-acetylspermidine + hydrogen peroxide (EC 1.5.3.16; POLYAMINE-OXIDASE-RXN)
   enzyme: polyamine oxidase [Arabidopsis thaliana], encoded by PAO1 (AT5G13700); evidence: PMID 16778015. Note: spermine oxidase (PAO) is a flavin adenine dinucleotide-dependent enzyme involved in polyamine catabolism. A database search within the Arabidopsis genome sequence showed the presence of a gene (PAO1) encoding a putative PAO with 45% amino acid sequence identity with the maize gene MPAO. The PAO1 cDNA was isolated and expressed in Escherichia coli. The recombinant protein was purified and was shown to be a flavoprotein able to oxidize spermine, norspermine, and N1-acetylspermine The enzyme has a substrate oxidation mode similar to that of animal SMOX-encoded PAOs (which produce 3-aminopropanal) and different from currently characterized plant polyamine oxidases, which produce propane-1,3-diamine (see polyamine oxidase (propane-1,3-diamine forming)).
   enzyme: N1-acetylspermine oxidase [Arabidopsis thaliana], encoded by PAO1 (AT5G13700); evidence: PMID 16778015. Note: spermine oxidase (PAO) is a flavin adenine dinucleotide-dependent enzyme involved in polyamine catabolism. A database search within the Arabidopsis genome sequence showed the presence of a gene (PAO1) encoding a putative PAO with 45% amino acid sequence identity with the maize gene MPAO. The PAO1 cDNA was isolated and expressed in Escherichia coli. The recombinant protein was purified and was shown to be a flavoprotein able to oxidize spermine, norspermine, and N1-acetylspermine The enzyme has a substrate oxidation mode similar to that of animal SMOX-encoded PAOs (which produce 3-aminopropanal) and different from currently characterized plant polyamine oxidases, which produce propane-1,3-diamine (see polyamine oxidase (propane-1,3-diamine forming)).
   enzyme: polyamine oxidase [Arabidopsis thaliana], encoded by PAO3 (AT3G59050); evidence: PMID 18583528. Note: The cDNA of Arabidopsis PAO3 was expressed in E. coli and purified. PAO3 is an FAD-containing polyamine oxidase (PAO). PAO3 oxidizes spermine and spermidine, but not putrescine. The substrate specificity was determined for the purified enzyme. It showed the following substrate preferences in vitro: spermidine > spermine > N1-acetylspermidine > N1-acetylspermine. The corresponding Kcat/Km for each substrate was determined as 6.12, 0.31, 0.042 and 0.01, respectively. Well-known PAO inhibitors guazatine and aminoguanidine were shown to inhibit the enzyme activity, with a Ki of 0.028 uM and 1.08 uM, respectively. Putrescine was also inhibitory, with a Ki of 61.5 uM.
- a 5-methyltetrahydrofolate + NAD(P)+ <=> a 5,10-methylenetetrahydrofolate + NAD(P)H + H+ (EC 1.5.1.20; 1.5.1.20-RXN)
   enzyme: 5,10-methylenetetrahydrofolate reductase, gene not recorded (protein AT2G44160-CPLX)
   enzyme: 5,10-methylenetetrahydrofolate reductase [Arabidopsis thaliana], encoded by AT3G59970
- dioxygen + H2O + sarcosine => glycine + formaldehyde + hydrogen peroxide (EC 1.5.3.1; SARCOX-RXN)
   enzyme: sarcosine oxidase [Arabidopsis thaliana], encoded by AT2G24580
- (S)-1-pyrroline-5-carboxylate + NAD(P)+ + H2O <=> L-glutamate + NAD(P)H + H+ (EC 1.5.1.12; RXN-7183)
   enzyme: 1-pyrroline-5-carboxylate dehydrogenase [Arabidopsis thaliana], encoded by AT5G62530; located in mitochondrion; evidence: PMID 11532180, 15548746
- L-proline + an oxidized electron carrier <=> (S)-1-pyrroline-5-carboxylate + a reduced two electron carrier (EC 1.5.99.8; RXN-7181)
   enzyme: proline dehydrogenase [Arabidopsis thaliana], encoded by AT3G30775; evidence: PMID 8776899. Note: The gene expression was repressed under dehydrated conditions, whereas induced after the plant was rehydrated.
- 2 trans-4-hydroxy-L-proline + dioxygen => 2 H+ + 2 (3R,5S)-3-hydroxy-1-pyrroline-5-carboxylate + 2 H2O (EC 1.5.99; HYDROXYPRODEHYDROG-RXN)
   enzyme: proline dehydrogenase [Arabidopsis thaliana], encoded by AT3G30775; evidence: PMID 8776899. Note: The gene expression was repressed under dehydrated conditions, whereas induced after the plant was rehydrated.
